phosphatidylcholine biosynthesis V

3 reactions in ModelSEED biochemistry, ordered through shared intermediates.

1. S-adenosyl-L-methionine:phosphatidylethanolamine N-methyltransferase (rxn17417): S-Adenosyl-L-methionine + L-1-PHOSPHATIDYL-ETHANOLAMINE <=> S-Adenosyl-homocysteine + H+ + CPD-405. EC 2.1.1.17
2. phospholipid methyltransferase (rxn17432): S-Adenosyl-L-methionine + CPD-405 <=> S-Adenosyl-homocysteine + H+ + CPD-160. EC 2.1.1.71
3. phosphatidyl-N-dimethylethanolamine N-methyltransferase (rxn26762): S-Adenosyl-L-methionine + CPD-160 <=> S-Adenosyl-homocysteine + H+ + Lecithin. EC 2.1.1.71

Classes: Phosphatidylcholine Biosynthesis; Phospholipid Biosynthesis; Fatty Acid and Lipid Biosynthesis